Type: protein
Organism: Homo sapiens

Curated causal relations that act on it:
- EP300 (Histone acetyltransferase p300) stabilizes [this protein] by acetylation.
  Evidence (PMID 20955178; Homo sapiens, HEK-293 cell): P300 increases the acetylation and protein stability of XBP1s, and enhances its transcriptional activity, whereas SIRT1 deacetylates XBP1s and inhibits its transcriptional activity.. The mRNA encoding the active spliced form of [this protein] (XBP1s) is generated from the unspliced form by IRE1 (inositol-requiring enzyme 1) during the UPR.
- ERN1 (Serine/threonine-protein kinase/endoribonuclease IRE1) increases the expression of [this protein] by post transcriptional regulation.
  Evidence (PMID 31226023; Homo sapiens): Upon activation by oligomerization and autophosphorylation, the cytosolic RNase domain of IRE1 mediates an unconventional splicing of the mRNA of [this protein] ([this protein]). The spliced and frameshifted transcript encodes XBP1S, a bZIP transcription factor inducing the expression of numerous UPR effector genes that enhance ER folding capacity.
- Exosome_Complex (complex: magnesium(2+), EXOSC10, EXOSC9, EXOSC2, EXOSC7, EXOSC6, DIS3L, EXOSC8, EXOSC4, EXOSC5, EXOSC3, EXOSC1) up-regulates the quantity of [this protein] by relocalization.
  Evidence (PMID 30319453; Homo sapiens): When the ER stress-induced unfolded protein response (UPR) is activated, the X-box binding protein 1 ([this protein]) mRNA is spliced by inositol-requiring enzyme-1α (IRE1α) to produce the spliced form of [this protein] (sXBP1). In the present study, we found that sXBP1 mRNA in the cell may be incorporated into the exosomes and was released extracellularly. Spliced form of [this protein] mRNA was incorporated into the exosomes of HEK293T cells, which overexpress IRE1α. We found that one of the ER stress signal-induced transcripts, sXBP1, was incorporated into the exosomes. Our results suggest that exosomes may play a vital role in the extracellular release of ER stress signals.
- ATF6 (Cyclic AMP-dependent transcription factor ATF-6 alpha) increases the expression of [this protein] by transcriptional regulation.
  Evidence (PMID 31226023; Homo sapiens): Apart from ER protein chaperones, ATF6 also induces the expression of CHOP and [this protein], thereby connecting the three UPR branches into an integrated signaling network
- SIRT1 (NAD-dependent protein deacetylase sirtuin-1) down-regulates the activity of [this protein] by deacetylation.
  Evidence (PMID 20955178; Homo sapiens, HEK-293 cell): P300 increases the acetylation and protein stability of XBP1s, and enhances its transcriptional activity, whereas SIRT1 deacetylates XBP1s and inhibits its transcriptional activity.. The mRNA encoding the active spliced form of [this protein] (XBP1s) is generated from the unspliced form by IRE1 (inositol-requiring enzyme 1) during the UPR.

Regulated entity: XBP1
Identifier: P17861-2
Protein name: X-box-binding protein 1